Phenylpropanoid metabolic pathway analysis
Identification of Primary Metabolite Profiles Reveals Quality Characteristics of Citrus maxima ‘Shatian Yu’ from Different Origins. Yujiao Peng, et al. Curr Issues Mol Biol. 2024 Nov;46(11). PMC11593049, F7

Phenylpropanoid metabolic pathway analysis. The metabolites detected in this study are set against a red box
